KMT2B (myeloid/lymphoid or mixed-lineage leukemia 4)
Signalling relations curated in SPIKE. Organism: Homo sapiens.

Member of: MLL3/4-COMPASS (complex); MLLs (family)
Upstream: ATM regulates (effect not stated) KMT2B by phosphorylation. Homolog of Mice gene Wbp7 ID 75410 [Matsuoka 2007, PMID 17525332]
Downstream: KMT2B activates (+) H3 by mrna stability, acting on H3C7 [Allis 2007, PMID 18022353]
Interacts with: ABL1 [PMID 17474147]; NCK1 [PMID 17474147]; CRK [PMID 17474147]; MTTP [PMID 17474147]; ZNF512B (Y2H) [PMID 15231748]; PSTPIP1 (IP) [PMID 17353931]; SLK [PMID 17474147]; FYN [PMID 17474147]; ATXN1 (Y2H) [PMID 16713569]; SMAD3 (Y2H) [PMID 15231748]; AHSA1 [PMID 17474147]; GRB2 [PMID 17474147]